Nrf2 signaling
Protective Role of Nrf2 in Renal Disease. Melania Guerrero-Hue, et al. Antioxidants (Basel). 2021 Jan;10(1):39. PMC7824104, F2

Regulation of Nrf2 signaling. Nrf2 pathway is regulated at different levels: (A) transcriptional mechanism to induce a positive regulation through binding to XRE or ARE in the NFE2L2 gene promoter region. NF-κB, c-Jun, and c-Fos can regulate negatively NFE2L2 transcription. (B) NFE2L2 is also regulated in an epigenetic or post-transcriptional manner including DNA methylation, histone modification, and microRNAs. miRNAs can induce Keap1 mRNA degradation or Nrf2 mRNA inactivation/stabilization. (C) Nrf2 is also regulated at the translational level through an internal ribosomal entry site (IRES) that can initiate/inhibit Nrf2 mRNA translation. (D) Nrf2 may be also regulated by Keap1-, β-TrCP- and Hrd1-mediated Nrf2 proteasomal degradation.

Candidate Homo sapiens genes, from OCR of the figure and alias matching: RBX1, CUL3, KEAP1, SKP1, MAF, AHR
